Organism: Homo sapiens
EC: 1.1.1.22
Copies in the complex: 6

Function
Involved in the biosynthesis of glycosaminoglycans; hyaluronan, chondroitin sulfate, and heparan sulfate.

Reactions catalysed
Uridine diphosphate glucose + 2 NAD + Water => Uridine diphosphate glucuronic acid + 2 NADH
Uridine diphosphate glucose + 2 NAD + Water => Uridine diphosphate glucuronic acid + 2 NADH + 3 Hydrogen Ion

Enzyme or complex: UDP-glucose 6-dehydrogenase (UGDH, UniProt O60701)